tenStim2electr_v1.ode (SBML model, repository matthiaskoenig/sbmlutils)

XPP model
This model was converted from XPP ode format to SBML using sbmlutils-0.1.5a6.
#this is the stimulation protocol with two electrodes near 5th and 7th STN neurons #with a local (w1=0.3,w2=0) or non-local (w1=0.3,w2=0.1) spread of stimulation signals. #Used to generate figures 5 and 7 in PLoS One paper.
#stimulation parameters par w1=0.3,w2=0.,Kn=40.,gsyn=1.3,iapp=5.,fr=0.01,t0=1000,Cn=0.04
# stn parameters p vl=-60.,vna=55.,vk=-80.,thetam=30,sm=15 p gl=2.25,gna=50.,gk=40.,tn=1.,th=0.05 p gahp=9.,gca=.5,vca=140.,k1=15.,eps=5e-05 p kca=22.5,thetas=39.,ss=2.,xp=1.,i=0.,ssca=8. p thetah=-39.,sh=3.1,thetan=-32.,sn=-8. p taun0=1.,taun1=100.,thn=80.,sigman=26. p tauh0=1.,tauh1=500,thh=57.,sigmah=3.,phi=5. p thetat=-63.,kt=-7.8,gt=.5,phir=2. p thetar=-67.,kr=2.,taur0=7.1,taur1=17.5,thr=-68,sigmar=2.2 p alpha=5,beta=1.,ab=-30.,vsyn=-100. p rth=.25,rsig=-.07,i1=0.,rho1=.5,a1=.9
# gp parameters p gnag=120.,gkg=30.,gahpg=30.,gtg=.5,gcag=.1,glg=.1 p vnag=55.,vkg=-80.,vcag=120.,vlg=-55. p thetasg=-57.,ksg=2.,thetas1g=-35.,ks1g=2. p thetarg=-70.,krg=-2.,taurg=30. p thetamg=-37.,sigmamg=10. p thetang=-50.,sigmang=14. p taun0g=.05,taun1g=.27,thng=-40.,sng=-12. p thetahg=-58.,sigmahg=-12. p tauh0g=.05,tauh1g=.27,thhg=-40.,shg=-12. p k1g=30.,kcag=3.,epsg=0.0055 p phig=1.,deltang=.3,deltahg=.1 p gsyngg=.0,vsyngg=-80. p gsyng=0.4,vsyng=0,alphag=2.,betag=.14,abg=-20 p ka=.33
# stn functions sinf(v)=1./(1.+exp(-(v+thetas)/ss)) sinfca(v)=1./(1.+exp(-(v+thetas)/ssca)) minf(v)=1./(1.+exp(-(v+thetam)/sm)) hinf(v)=1./(1.+exp((v-thetah)/sh)) ninf(v)=1./(1.+exp((v-thetan)/sn)) taun(v)=taun0+taun1/(1+exp((v+thn)/sigman)) tauh(v)=tauh0+tauh1/(1+exp((v+thh)/sigmah)) rinf(v)=1/(1+exp((v-thetar)/kr)) taur(v)=taur0+taur1/(1+exp((v+thr)/sigmar)) tinf(v)=1/(1+exp((v-thetat)/kt)) rnew(r)=1/(1+exp((r-rth)/rsig))-1/(1+exp(-rth/rsig))
# gp functions sinfg(vg)=1/(1+exp(-(vg-thetasg)/ksg)) sinf1g(vg)=1/(1+exp(-(vg-thetas1g)/ks1g)) rinfg(vg)=1/(1+exp(-(vg-thetarg)/krg)) minfg(vg)=1./(1.+exp(-(vg-thetamg)/sigmamg)) ninfg(vg)=1./(1.+exp(-(vg-thetang)/sigmang)) taung(vg)=taun0g+taun1g/(1+exp(-(vg-thng)/sng)) hinfg(vg)=1./(1.+exp(-(vg-thetahg)/sigmahg)) tauhg(vg)=tauh0g+tauh1g/(1+exp(-(vg-thhg)/shg)) hv(v)=1./(1.+exp(-v/.001))
# stn currents il(v)=gl*(v-vl) ina(v,h)=gna*(minf(v))^3*h*(v-vna) ik(v,n)=gk*n^4*(v-vk) iahp(v,ca)=gahp*(v-vk)*ca/(ca+k1) ica(v)=gca*((sinfca(v))^2)*(v-vca) it(v,r)=gt*(tinf(v)**3)*(rnew(r)^2)*(v-vca)
################################################################### circular structure ###################################################################
isyn1=gsyn*(sg10+sg1+sg2)*(v1-vsyn) isyn[2..9]=gsyn*(sg[j-1]+sg[j]+sg[j+1])*(v[j]-vsyn) isyn10=gsyn*(sg9+sg10+sg1)*(v10-vsyn)
###################################################################
# gp currents itg(vg,rg)=gtg*(sinfg(vg)^3)*rg*(vg-vcag) inag(vg,hg)=gnag*(minfg(vg)^3)*hg*(vg-vnag) ikg(vg,ng)=gkg*(ng^4)*(vg-vkg) iahpg(vg,cag)=gahpg*(vg-vkg)*cag/(cag+k1g) icag(vg)=gcag*((sinf1g(vg))^2)*(vg-vcag) ilg(vg)=glg*(vg-vlg)
########################################### isyng[1..10]=gsyng*s[j]*(vg[j]-vsyng)
###########################################
#stimulation current
C1=Cn*Heav(t-t0) tau=0.5/fr tau0=0.5/fr
Istim[1..2]=0. Istim3=w2*Istim5 Istim4=w1*Istim5 Istim5=2.*Kn*(1./(1.+exp(-(C1*(delay(x1,tau0+tau)-delay(x1,tau0)))/14.))-0.5)+w2*Istim7 Istim6=w1*(Istim5+Istim7) Istim7=2.*Kn*(1./(1.+exp(-(C1*(delay(x2,tau0+tau)-delay(x2,tau0)))/14.))-0.5)+w2*Istim5 Istim8=w1*Istim7 Istim9=w2*Istim7 Istim10=0.
aux Stim5=Istim5 aux Stim7=Istim7
# LFP of the neuronal population,assumes recording with electrode at 5th STN neuron Lfp5=0.1*(-isyn5+Istim5-w1*(isyn6+isyn4)-w2*(isyn7+isyn3)) Lfp7=0.1*(-isyn7+Istim7-w1*(isyn6+isyn8)-w2*(isyn5+isyn9))
aux Muf5=Lfp5 aux Muf7=Lfp7
# stn initial conditions i V1=-71.2,V2=-66.2,V3=-55.8,V4=-64.6,V5=-61.2,V6=-69.0,V7=-71.4,V8=-69.3,V9=-68.6,V10=-72.0 i H1=0.18,H2=0.35,H3=0.26,H4=0.28,H5=0.19,H6=0.31,H7=0.15,H8=0.23,H9=0.22,H10=0.34 i N1=0.33,N2=0.02,N3=0.1,N4=0.05,N5=0.26,N6=0.05,N7=0.44,N8=0.11,N9=0.11,N10=0.03 i R1=0.51,R2=0.57,R3=0.3,R4=0.63,R5=0.48,R6=0.54,R7=0.42,R8=0.62,R9=0.5,R10=0.61 i CA1=0.53,CA2=0.52,CA3=0.51,CA4=0.51,CA5=0.51,CA6=0.51,CA7=0.5,CA8=0.50,CA9=0.45,CA10=0.45 i S1=0.015,S2=0.,S3=0.,S4=0.,S5=0.003,S6=0.,S7=0.22,S8=0.,S9=0.,S10=0.
# gp initial conditions i VG1=-66.42,VG2=-59.05,VG3=32.92,VG4=-59.91,VG5=-62.2,VG6=-59.7,VG7=-77.47,VG8=-61.83,VG9=-42.9,VG10=-74.73 i NG1=0.24,NG2=0.34,NG3=0.46,NG4=0.33,NG5=0.28,NG6=0.33,NG7=0.62,NG8=0.29,NG9=0.38,NG10=0.34 i HG1=0.55,HG2=0.52,HG3=0.51,HG4=0.55,HG5=0.58,HG6=0.52,HG7=0.29,HG8=0.59,HG9=0.54,HG10=0.42 i RG1=0.22,RG2=0.1,RG3=0.16,RG4=0.12,RG5=0.19,RG6=0.12,RG7=0.15,RG8=0.18,RG9=0.16,RG10=0.13 i CAG1=0.43,CAG2=0.28,CAG3=0.35,CAG4=0.31,CAG5=0.39,CAG6=0.31,CAG7=0.40,CAG8=0.39,CAG9=0.34,CAG10=0.33 i SG1=0.48,SG2=0.02,SG3=0.33,SG4=0.04,SG5=0.37,SG6=0.04,SG7=0.67,SG8=0.13,SG9=0.29,SG10=0.54
#delay initial conditions i x1=0.,x2=0.
p Istn=10.,Igpe=0.
aux Mf5=0.001*delay(x1,tau0) aux Mf7=0.001*delay(x2,tau0)
om=2.*pi*fr
# harmonic oscillators' equations x1'=y1 y1'=-1.*om*y1-(om^2)*x1+Lfp5
x2'=y2 y2'=-1.*om*y2-(om^2)*x2+Lfp7
# stn equations v[1..10]'=-(il(v[j])+ina(v[j],h[j])+ik(v[j],n[j])+iahp(v[j],ca[j])+ica(v[j])+it(v[j],r[j]))-isyn[j]+Istn+Istim[j] r[1..10]'=phir*(rinf(v[j])-r[j])/taur(v[j]) h[1..10]'=phi*( hinf(v[j])-h[j] )/tauh(v[j]) n[1..10]'=phi*( ninf(v[j])-n[j] )/taun(v[j]) ca[1..10]'=phi*eps*(-ica(v[j])-it(v[j],r[j]) - kca*ca[j]) s[1..10]'=alpha*(1-s[j])*sinf(v[j]+ab)-beta*s[j]
# gp equations vg[1..10]'= -(itg(vg[j],rg[j])+inag(vg[j],hg[j])+ikg(vg[j],ng[j])+iahpg(vg[j],cag[j])+icag(vg[j])+ilg(vg[j]))+iapp-isyng[j]+Igpe ng[1..10]'= deltang*(ninfg(vg[j])-ng[j])/taung(vg[j]) hg[1..10]'= deltahg*(hinfg(vg[j])-hg[j])/tauhg(vg[j]) rg[1..10]'= phig*(rinfg(vg[j])-rg[j])/taurg cag[1..10]'=epsg*(-icag(vg[j])-itg(vg[j],rg[j]) - kcag*cag[j]) sg[1..10]'=alphag*(1-sg[j])*sinfg(vg[j]+abg)-betag*sg[j]
@ dt=.05,total=6999,meth=qualrk,xp=t,yp=v1,xlo=0,xhi=7000,ylo=-80,yhi=20.,bound=500001,maxstor=500001,delay=100.
done
This file has been produced by sbmlutils.
Copyright © 2017 Matthias Koenig
Redistribution and use of any part of this model, with or without modification, are permitted provided that the following conditions are met:
Redistributions of this SBML file must retain the above copyright notice, this list of conditions and the following disclaimer.
Redistributions in a different form must reproduce the above copyright notice, this list of conditions and the following disclaimer in the documentation and/or other materials provided with the distribution.


Rules and equations
- d(x1)/dt = y1
- d(y1)/dt = (-1) * om * y1 - om^2 * x1 + Lfp5
- d(x2)/dt = y2
- d(y2)/dt = (-1) * om * y2 - om^2 * x2 + Lfp7
- isyn1 = gsyn * (sg10 + sg1 + sg2) * (v1 - vsyn)
- isyn10 = gsyn * (sg9 + sg10 + sg1) * (v10 - vsyn)
- C1 = Cn * Heav(t - t0)
- tau = 0.5 / fr
- tau0 = 0.5 / fr
- (variable not named in the file) = 0
- Istim3 = w2 * Istim5
- Istim4 = w1 * Istim5
- Istim5 = 2 * Kn * (1 / (1 + exp((-C1 * (delay(x1, tau0 + tau) - delay(x1, tau0))) / 14)) - 0.5) + w2 * Istim7
- Istim6 = w1 * (Istim5 + Istim7)
- Istim7 = 2 * Kn * (1 / (1 + exp((-C1 * (delay(x2, tau0 + tau) - delay(x2, tau0))) / 14)) - 0.5) + w2 * Istim5
- Istim8 = w1 * Istim7
- Istim9 = w2 * Istim7
- Istim10 = 0
- Stim5 = Istim5
- Stim7 = Istim7
- Lfp5 = 0.1 * (-isyn5 + Istim5 - w1 * (isyn6 + isyn4) - w2 * (isyn7 + isyn3))
- Lfp7 = 0.1 * (-isyn7 + Istim7 - w1 * (isyn6 + isyn8) - w2 * (isyn5 + isyn9))
- Muf5 = Lfp5
- Muf7 = Lfp7
- Mf5 = 0.001 * delay(x1, tau0)
- Mf7 = 0.001 * delay(x2, tau0)
- om = 2 * pi * fr
- t = time

Functions
- max(x, y) = {x if x > y; otherwise y}
- min(x, y) = {x if x < y; otherwise y}
- heav(x) = {0 if x < 0; 0.5 if x = 0; 1 if x > 0}
- mod(x, y) = {x - y * ceiling(x / y) if x < 0 xor y < 0; otherwise x - y * floor(x / y)}
- sinf(v, ss, thetas) = 1 / (1 + exp((-(v + thetas)) / ss))
- sinfca(v, ssca, thetas) = 1 / (1 + exp((-(v + thetas)) / ssca))
- minf(v, sm, thetam) = 1 / (1 + exp((-(v + thetam)) / sm))
- hinf(v, sh, thetah) = 1 / (1 + exp((v - thetah) / sh))
- ninf(v, sn, thetan) = 1 / (1 + exp((v - thetan) / sn))
- taun(v, sigman, taun0, taun1, thn) = taun0 + taun1 / (1 + exp((v + thn) / sigman))
- tauh(v, sigmah, tauh0, tauh1, thh) = tauh0 + tauh1 / (1 + exp((v + thh) / sigmah))
- rinf(v, kr, thetar) = 1 / (1 + exp((v - thetar) / kr))
- taur(v, sigmar, taur0, taur1, thr) = taur0 + taur1 / (1 + exp((v + thr) / sigmar))
- tinf(v, kt, thetat) = 1 / (1 + exp((v - thetat) / kt))
- rnew(r, rsig, rth) = 1 / (1 + exp((r - rth) / rsig)) - 1 / (1 + exp((-rth) / rsig))
- sinfg(vg, ksg, thetasg) = 1 / (1 + exp((-(vg - thetasg)) / ksg))
- sinf1g(vg, ks1g, thetas1g) = 1 / (1 + exp((-(vg - thetas1g)) / ks1g))
- rinfg(vg, krg, thetarg) = 1 / (1 + exp((-(vg - thetarg)) / krg))
- minfg(vg, sigmamg, thetamg) = 1 / (1 + exp((-(vg - thetamg)) / sigmamg))
- ninfg(vg, sigmang, thetang) = 1 / (1 + exp((-(vg - thetang)) / sigmang))
- taung(vg, sng, taun0g, taun1g, thng) = taun0g + taun1g / (1 + exp((-(vg - thng)) / sng))
- hinfg(vg, sigmahg, thetahg) = 1 / (1 + exp((-(vg - thetahg)) / sigmahg))
- tauhg(vg, shg, tauh0g, tauh1g, thhg) = tauh0g + tauh1g / (1 + exp((-(vg - thhg)) / shg))
- hv(v) = 1 / (1 + exp((-v) / 0.001))
- il(v, gl, vl) = gl * (v - vl)
- ina(v, h, gna, sm, thetam, vna) = gna * minf(v, thetam, sm)^3 * h * (v - vna)
- ik(v, n, gk, vk) = gk * n^4 * (v - vk)
- iahp(v, ca, gahp, k1, vk) = gahp * (v - vk) * ca / (ca + k1)
- ica(v, gca, ssca, thetas, vca) = gca * sinfca(v, thetas, ssca)^2 * (v - vca)
- it(v, r, gt, kt, rsig, rth, thetat, vca) = gt * tinf(v, kt, thetat)^3 * rnew(r, rsig, rth)^2 * (v - vca)
- itg(vg, rg, gtg, ksg, thetasg, vcag) = gtg * sinfg(vg, thetasg, ksg)^3 * rg * (vg - vcag)
- inag(vg, hg, gnag, sigmamg, thetamg, vnag) = gnag * minfg(vg, sigmamg, thetamg)^3 * hg * (vg - vnag)
- ikg(vg, ng, gkg, vkg) = gkg * ng^4 * (vg - vkg)
- iahpg(vg, cag, gahpg, k1g, vkg) = gahpg * (vg - vkg) * cag / (cag + k1g)
- icag(vg, gcag, ks1g, thetas1g, vcag) = gcag * sinf1g(vg, thetas1g, ks1g)^2 * (vg - vcag)
- ilg(vg, glg, vlg) = glg * (vg - vlg)

Parameters
w1 = 0.3; w2 = 0; Kn = 40; gsyn = 1.3; iapp = 5; fr = 0.01; t0 = 1000; Cn = 0.04; vl = -60; vna = 55; vk = -80; thetam = 30
sm = 15; gl = 2.25; gna = 50; gk = 40; tn = 1; th = 0.05; gahp = 9; gca = 0.5; vca = 140; k1 = 15; eps = 5e-05; kca = 22.5
thetas = 39; ss = 2; xp = 1; i = 0; ssca = 8; thetah = -39; sh = 3.1; thetan = -32; sn = -8; taun0 = 1; taun1 = 100; thn = 80
sigman = 26; tauh0 = 1; tauh1 = 500; thh = 57; sigmah = 3; phi = 5; thetat = -63; kt = -7.8; gt = 0.5; phir = 2; thetar = -67; kr = 2
taur0 = 7.1; taur1 = 17.5; thr = -68; sigmar = 2.2; alpha = 5; beta = 1; ab = -30; vsyn = -100; rth = 0.25; rsig = -0.07; i1 = 0; rho1 = 0.5
a1 = 0.9; gnag = 120; gkg = 30; gahpg = 30; gtg = 0.5; gcag = 0.1; glg = 0.1; vnag = 55; vkg = -80; vcag = 120; vlg = -55; thetasg = -57
ksg = 2; thetas1g = -35; ks1g = 2; thetarg = -70; krg = -2; taurg = 30; thetamg = -37; sigmamg = 10; thetang = -50; sigmang = 14; taun0g = 0.05; taun1g = 0.27
thng = -40; sng = -12; thetahg = -58; sigmahg = -12; tauh0g = 0.05; tauh1g = 0.27; thhg = -40; shg = -12; k1g = 30; kcag = 3; epsg = 0.0055; phig = 1
deltang = 0.3; deltahg = 0.1; gsyngg = 0; vsyngg = -80; gsyng = 0.4; vsyng = 0; alphag = 2; betag = 0.14; abg = -20; ka = 0.33; V1 = -71.2; V2 = -66.2
V3 = -55.8; V4 = -64.6; V5 = -61.2; V6 = -69; V7 = -71.4; V8 = -69.3; V9 = -68.6; V10 = -72; H1 = 0.18; H2 = 0.35; H3 = 0.26; H4 = 0.28
H5 = 0.19; H6 = 0.31; H7 = 0.15; H8 = 0.23; H9 = 0.22; H10 = 0.34; N1 = 0.33; N2 = 0.02; N3 = 0.1; N4 = 0.05; N5 = 0.26; N6 = 0.05
N7 = 0.44; N8 = 0.11; N9 = 0.11; N10 = 0.03; R1 = 0.51; R2 = 0.57; R3 = 0.3; R4 = 0.63; R5 = 0.48; R6 = 0.54; R7 = 0.42; R8 = 0.62
R9 = 0.5; R10 = 0.61; CA1 = 0.53; CA2 = 0.52; CA3 = 0.51; CA4 = 0.51; CA5 = 0.51; CA6 = 0.51; CA7 = 0.5; CA8 = 0.5; CA9 = 0.45; CA10 = 0.45
S1 = 0.015; S2 = 0; S3 = 0; S4 = 0; S5 = 0.003; S6 = 0; S7 = 0.22; S8 = 0; S9 = 0; S10 = 0; VG1 = -66.42; VG2 = -59.05
VG3 = 32.92; VG4 = -59.91; VG5 = -62.2; VG6 = -59.7; VG7 = -77.47; VG8 = -61.83; VG9 = -42.9; VG10 = -74.73; NG1 = 0.24; NG2 = 0.34; NG3 = 0.46; NG4 = 0.33
NG5 = 0.28; NG6 = 0.33; NG7 = 0.62; NG8 = 0.29; NG9 = 0.38; NG10 = 0.34; HG1 = 0.55; HG2 = 0.52; HG3 = 0.51; HG4 = 0.55; HG5 = 0.58; HG6 = 0.52
HG7 = 0.29; HG8 = 0.59; HG9 = 0.54; HG10 = 0.42; RG1 = 0.22; RG2 = 0.1; RG3 = 0.16; RG4 = 0.12; RG5 = 0.19; RG6 = 0.12; RG7 = 0.15; RG8 = 0.18
RG9 = 0.16; RG10 = 0.13; CAG1 = 0.43; CAG2 = 0.28; CAG3 = 0.35; CAG4 = 0.31; CAG5 = 0.39; CAG6 = 0.31; CAG7 = 0.4; CAG8 = 0.39; CAG9 = 0.34; CAG10 = 0.33
SG1 = 0.48; SG2 = 0.02; SG3 = 0.33; SG4 = 0.04; SG5 = 0.37; SG6 = 0.04; SG7 = 0.67; SG8 = 0.13; SG9 = 0.29; SG10 = 0.54; x1 = 0; x2 = 0
Istn = 10; Igpe = 0; y1 = 0; y2 = 0